Organism: Mus musculus
Specific function: Zinc-finger RNA-binding protein that destabilizes numerous cytoplasmic AU-rich element (ARE)-containing mRNA transcripts by promoting their poly(A) tail removal or deadenylation, and hence provide a mechanism for attenuating protein synthesis (PubMed:10330172, PubMed:10706852, PubMed:10805719, PubMed:15014438, PubMed:15187092, PubMed:15634918, PubMed:17030620, PubMed:19188452, PubMed:20595389, PubMed:21078877, PubMed:22701344, PubMed:27193233). Acts as an 3'-untranslated region (UTR) ARE mRNA-binding adapter protein to communicate signaling events to the mRNA decay machinery (PubMed:21278420). Recruits deadenylase CNOT7 (and probably the CCR4-NOT complex) via association with CNOT1, and hence promotes ARE-mediated mRNA deadenylation (PubMed:21278420). Functions also by recruiting components of the cytoplasmic RNA decay machinery to the bound ARE-containing mRNAs (PubMed:21278420). Self regulates by destabilizing its own mRNA (PubMed:15187092, PubMed:17288565). Binds to 3'-UTR ARE of numerous mRNAs and of its own mRNA (PubMed:11533235, PubMed:15187092, PubMed:16508014, PubMed:17288565, PubMed:17971298, PubMed:20595389, PubMed:21078877, PubMed:21278420, PubMed:22701344, PubMed:27193233). Plays a role in anti-inflammatory responses; suppresses tumor necrosis factor (TNF)-alpha production by stimulating ARE-mediated TNF-alpha mRNA decay and several other inflammatory ARE-containing mRNAs in interferon (IFN)- and/or lipopolysaccharide (LPS)-induced macrophages (PubMed:8630730, PubMed:9703499, PubMed:15014438, PubMed:16514065). Plays also a role in the regulation of dendritic cell maturation at the post-transcriptional level, and hence operates as part of a negative feedback loop to limit the inflammatory response (By similarity). Promotes ARE-mediated mRNA decay of hypoxia-inducible factor HIF1A mRNA during the response of endothelial cells to hypoxia (By similarity). Positively regulates early adipogenesis of preadipocytes by promoting ARE-mediated mRNA decay of immediate early genes (IEGs) (PubMed:22701344). Negatively regulates hematopoietic/erythroid cell differentiation by promoting ARE-mediated mRNA decay of the transcription factor STAT5B mRNA (By similarity). Plays a role in maintaining skeletal muscle satellite cell quiescence by promoting ARE-mediated mRNA decay of the myogenic determination factor MYOD1 mRNA (PubMed:25815583). Associates also with and regulates the expression of non-ARE-containing target mRNAs at the post-transcriptional level, such as MHC class I mRNAs (By similarity). Participates in association with argonaute RISC catalytic components in the ARE-mediated mRNA decay mechanism; assists microRNA (miRNA) targeting ARE-containing mRNAs (By similarity). May also play a role in the regulation of cytoplasmic mRNA decapping; enhances decapping of ARE-containing RNAs, in vitro (By similarity). Involved in the delivery of target ARE-mRNAs to processing bodies (PBs) (By similarity). In addition to its cytosolic mRNA-decay function, affects nuclear pre-mRNA processing (PubMed:22844456). Negatively regulates nuclear poly(A)-binding protein PABPN1-stimulated polyadenylation activity on ARE-containing pre-mRNA during LPS-stimulated macrophages (PubMed:22844456). Also involved in the regulation of stress granule (SG) and P-body (PB) formation and fusion (PubMed:15967811). Plays a role in the regulation of keratinocyte proliferation, differentiation and apoptosis (By similarity). Plays a role as a tumor suppressor by inhibiting cell proliferation in breast cancer cells (By similarity).
Domains: zf-CCCH (PF00642)

Pathways
Human T-cell leukemia virus 1 infection (map05166); Kaposi sarcoma-associated herpesvirus infection (map05167)

Associated metabolites
Lipopolysaccharide

Gene Ontology
Biological process: negative regulation of inflammatory response; response to starvation; multicellular organismal development; response to wounding; intracellular signal transduction; cellular response to lipopolysaccharide; negative regulation of transcription from RNA polymerase II promoter; cellular response to granulocyte macrophage colony-stimulating factor stimulus; cellular response to tumor necrosis factor; mRNA catabolic process; positive regulation of fat cell differentiation; regulation of transcription from RNA polymerase II promoter; cellular response to fibroblast growth factor stimulus; mRNA transport; cellular response to glucocorticoid stimulus; nuclear-transcribed mRNA poly(A) tail shortening; cellular response to epidermal growth factor stimulus; MAPK cascade; negative regulation of interleukin-2 production; positive regulation of mRNA catabolic process; 3'-UTR-mediated mRNA destabilization; nuclear-transcribed mRNA catabolic process, deadenylation-dependent decay; positive regulation of nuclear-transcribed mRNA catabolic process, deadenylation-dependent decay; regulation of mRNA stability; 3'-UTR-mediated mRNA stabilization; negative regulation of myeloid cell differentiation; regulation of keratinocyte differentiation; negative regulation of erythrocyte differentiation; regulation of tumor necrosis factor production; miRNA mediated inhibition of translation; negative regulation of polynucleotide adenylyltransferase activity; negative regulation of viral transcription; nuclear-transcribed mRNA catabolic process, deadenylation-independent decay; p38MAPK cascade; positive regulation of deadenylation-independent decapping of nuclear-transcribed mRNA; positive regulation of gene silencing by miRNA; positive regulation of intracellular mRNA localization; positive regulation of nuclear-transcribed mRNA poly(A) tail shortening; regulation of keratinocyte apoptotic process; regulation of keratinocyte proliferation; RNA destabilization
Cellular component: cytosol; cytoplasm; nucleus; cytoplasmic mRNA processing body; cytoplasmic stress granule; ribonucleoprotein complex
Molecular function: metal ion binding; protein kinase binding; DNA binding; mRNA 3'-UTR binding; enzyme binding; mRNA binding; heat shock protein binding; protein-containing complex binding; mRNA 3'-UTR AU-rich region binding; 14-3-3 protein binding; C-C chemokine binding; RNA polymerase binding

References
PMID 15489334, PMID 19144319, PMID 9703499, PMID 10330172, PMID 15634918, PMID 16508015, PMID 17030620, PMID 19188452, PMID 20166898, PMID 20221403, PMID 21078877, PMID 25815583, PMID 27193233, PMID 2204625, PMID 1699942, PMID 2915901, PMID 1861870, PMID 1996120, PMID 7559666, PMID 7768935, PMID 8630730, PMID 10706852, PMID 10805719, PMID 11533235, PMID 11796723, PMID 15014438, PMID 14688255, PMID 15187092, PMID 15967811, PMID 16508014, PMID 17288565, PMID 17170118, PMID 17971298, PMID 20595389, PMID 21278420, PMID 22701344, PMID 22844456, PMID 24733888, PMID 26763119, PMID 12515557

Protein: mRNA decay activator protein ZFP36 (gene ZFP36, UniProt P22893, HMDBP13858); also called Growth factor-inducible nuclear protein NUP475, TPA-induced sequence 11, Tristetraprolin, Zinc finger protein 36, Zfp-36